Organism: Homo sapiens

Regulation collected from pathway and interaction resources:
1. NFIA (Nuclear factor 1 A-type) represses transcription of [this gene product] [SIGNOR; PMID 31838646]
2. NFIB (Nuclear factor 1 B-type) represses transcription of [this gene product] [SIGNOR; PMID 31838646]
3. NFIX (Nuclear factor 1 X-type) represses transcription of [this gene product] [SIGNOR; PMID 31838646]

Intercellular roles and location: adhesion, cell adhesion, cell surface ligand, ecm, extracellular, ligand, matrix adhesion, plasma membrane, secreted

Target: ANOS1
Identifier: P23352
Protein name: Anosmin-1